Type: protein
Organism: Homo sapiens

Targets:
- [this protein] stabilizes HRAS (indirect). PMID 12646231
- [this protein] stabilizes KRAS (indirect). PMID 12646231
- [this protein] stabilizes NRAS (indirect). PMID 12646231
- [this protein] up-regulates the activity of RAC1 by lipidation. PMID 25378391

Regulator: MVD
Identifier: P53602
Protein name: Diphosphomevalonate decarboxylase